A KEGG ortholog group

Functional classification
- KEGG Orthology (KO) > Brite Hierarchies > Protein families: signaling and cellular processes > Exosome
- KEGG Orthology (KO) > Brite Hierarchies > RNA family > Non-coding RNAs
- Exosome > Exosomal RNA > Exosomal RNA of hepatic cancer cells
- Exosome > Exosomal RNA > Exosomal RNA of other cancer cells
- Non-coding RNAs > Small non-coding RNA > Micro RNA

Name of this ortholog: microRNA 517
KEGG ortholog K17173
Symbol: MIR517

Genes in model organisms
- Homo sapiens (human): MIR517A, MIR517B, MIR517C

References
- Liu RF et al. Down-regulation of miR-517a and miR-517c promotes proliferation of hepatocellular carcinoma cells via targeting Pyk2. Cancer Lett 329:164-73 (2013) PMID:23142219
